TAS2R8 (taste receptor, type 2, member 8)
Signalling relations curated in SPIKE. Organism: Homo sapiens.

Member of: TASTE2 (family)